Kinetic measurements of one enzymatic reaction
Bos taurus: adenylylsulfatase (EC 3.6.2.1).
  forward direction; rate law Michaelis-Menten; recombinant; pH 5.7, 37 °C; concentration(Adenylylsulfate) 0 to 0.005 M, concentration(unknown compound) 0.012 to 0.032 mg/ml, kcat 44.5 s^-1, Km(Adenylylsulfate) 4e-05 M

Reaction: H2O + Adenylylsulfate <-> AMP + Sulfate (SABIO-RK)